Organism: Leuconostoc mesenteroides subsp. mesenteroides ATCC 8293
Source: RegPrecise 3
Regulator type: RNA regulatory element
Size: 2 genes in 2 operons
Method: comparative genomics reconstruction; positions are relative to the first gene's start codon

Regulated operons:
- thrS. Element: CAGAAACATTGATAA... at -294 (score 96.4). Genes: thrS (LEUM_0662): Threonyl-tRNA synthetase (EC 6.1.1.3).
- ansP. Element: TAAAAACGTTGAAGA... at -312 (score 71.4). Genes: ansP (LEUM_0515): Amino acid transporter.

Regulon: T-box(Thr) regulon
Biological process: Amino acid metabolism
Effector: Thr-tRNA
Regulator family: RF00230
Regulog: T-box(Thr) - Lactobacillaceae
